Urea degradation in Ureaplasma parvum serovar 3 (strain ATCC 700970)

Class: Nitrogen metabolism

Sub-pathway: CO(2) and NH(3) from urea (urease route)
Step 1 of 1: Urease subunit gamma, gene ureA (UU434), UniProt P0C7K9, EC 3.5.1.5
  urea + 2 H2O + H(+) = hydrogencarbonate + 2 NH4(+) [RHEA:20557]
  Location: Cytoplasm
  Evidence for the pathway: by sequence model
Step 1 of 1: Urease subunit beta, gene ureB (UU433), UniProt P0C7K8, EC 3.5.1.5
  urea + 2 H2O + H(+) = hydrogencarbonate + 2 NH4(+) [RHEA:20557]
  Location: Cytoplasm
  Evidence for the pathway: by sequence model
Step 1 of 1: Urease subunit alpha, gene ureC (UU432), UniProt P0C7K7, EC 3.5.1.5
  urea + 2 H2O + H(+) = hydrogencarbonate + 2 NH4(+) [RHEA:20557]
  Cofactors: Ni cation
  Location: Cytoplasm
  Evidence for the pathway: by sequence model
